Organism: Salmonella typhi

Sub-pathway: spermidine from putrescine
Step 1 of 1: Polyamine aminopropyltransferase, gene speE (STY0188), UniProt Q8Z9E2, EC 2.5.1.16
  S-adenosyl 3-(methylsulfanyl)propylamine + putrescine = S-methyl-5'-thioadenosine + spermidine + H(+) [RHEA:12721]
  Location: Cytoplasm
  Function: Catalyzes the irreversible transfer of a propylamine group from the amino donor S-adenosylmethioninamine (decarboxy-AdoMet) to putrescine (1,4-diaminobutane) to yield spermidine.
  Evidence for the pathway: by sequence model

Pathway: spermidine biosynthesis (amine and polyamine biosynthesis) in Salmonella typhi.
